Automatic matches of the figure's words to Homo sapiens gene names (unchecked): WDTC1

Caption: Glycolysis and the tricarboxylic acid cycle: Glucose is the preferred substrate for the brain, although the brain can take up lactate, other monocarboxylic acids and ketone bodies under certain circumstances, for example, during the perinatal period. Once it enters cells, glucose is metabolised through glycolysis to pyruvate. Glycolysis (also termed Embden-Meyerhof pathway) is the series of reactions that results in the breakdown of glucose, generating pyruvate, adenosine triphosphate (ATP) and nicotinamide adenine dinucleotide (NADH). It is a truly fundamental pathway, found throughout nature and proceeds without the need for oxygen. The ten key enzymatic steps, in which 2 ATP molecules are consumed early on but then paid back later with the generation of 4 ATP molecules per glucose molecule, so the net production of ATP is 2 molecules per molecule of glucose, takes place in the cytoplasm. There are three key regulatory points catalysed by the enzymes hexokinase, phosphofructokinase, and pyruvate kinase. These reactions are essentially irreversible whereas the other enzymatic steps exist in equilibrium. Pyruvate is converted to acetyl CoA, which enters the tricarboxylic acid (TCA) cycle, within mitochondria. The TCA cycle results in the transfer of electrons (from NADH and succinate), to electron transport chains (ETC.) located in the inner mitochondrial membrane, which ultimately deposit on oxygen molecules. Thus the TCA cycle generates carbon dioxide (also generated by the pyruvate dehydrogenase step prior to TCA cycle) and the ETC generates water. The ETCs pump protons across the inner mitochondrial membrane, maintaining a gradient of protons across the membrane. Protons then flow down their concentration gradient, through ATP synthetases (ATPase), resulting in the generation of ATP, the cells’ widely used energy currency. Energy production from glucose is intrinsically related to neurotransmission. Glutamate spins off the TCA cycle from α-ketoglutarate (αKG), an intermediate of the TCA cycle. Glutamate can be converted reversibly into glutamine. Glutamate can also be converted into gamma-aminobutyric acid (GABA). There is a constant cycle of glutamate released during neurotransmission, retrieved from synaptic junctions by astrocytes and returned to neurons as glutamine
Paper: Glucose metabolism following human traumatic brain injury: methods of assessment and pathophysiological findings. Ibrahim Jalloh, et al. Metab Brain Dis. 2015;30(3):615-632. PMC4555200, F2
Pathway figure: Glycolysis and the tricarboxylic acid cycle: Glucose is the preferred substrate for the brain, although the brain can take up lactate, other monocarboxylic acids and ketone bodies under certain circumstances, for example, during the perinatal period
